Kinase: PRKACA (protein kinase cAMP-activated catalytic subunit alpha)
Species: Cricetulus griseus
Database: PhosphoSitePlus kinase-substrate dataset
Notation: residue and position, then seven residues on each side, with modifiable residues in lower case

Substrates (3):
- Abcc8 (ATP binding cassette subfamily C member 8): S1447 LDPEKKCsDSTLWEA in ABC_tran (in vivo and in vitro, human kinase)
- Star (steroidogenic acute regulatory protein): S55 ISQVRRRssLLGSQL (in vivo, human kinase); S194 RCAKRRGsTCVLAGI in START (in vivo, human kinase); S56 SQVRRRssLLGSQLE (in vivo, human kinase)
- Cad (carbamoyl-phosphate synthetase 2, aspartate transcarbamylase, and dihydroorotase): S1406 GAGGRRLsSFVTKGY in MGS (in vitro, human kinase)
